A KEGG ortholog group

## Pathways
* Proteasome (map03050)
* Alzheimer disease (map05010)
* Parkinson disease (map05012)
* Amyotrophic lateral sclerosis (map05014)
* Huntington disease (map05016)
* Spinocerebellar ataxia (map05017)
* Prion disease (map05020)
* Pathways of neurodegeneration - multiple diseases (map05022)

## Functional classification
* KEGG Orthology (KO) > Brite Hierarchies > Protein families: metabolism > Peptidases and inhibitors
* KEGG Orthology (KO) > Brite Hierarchies > Protein families: genetic information processing > Proteasome
* Enzymes > 3. Hydrolases > 3.4  Acting on peptide bonds (peptidases) > 3.4.25  Threonine endopeptidases > 3.4.25.1  proteasome endopeptidase complex
* Peptidases and inhibitors > Threonine peptidases > Family T1: proteasome family
* Proteasome > Eukaryotic proteasome > Core particles (20S proteasome) > beta type subunits

Name of this ortholog: 20S proteasome subunit beta 4
KEGG ortholog K02734
Symbol: PSMB2
EC: 3.4.25.1

## Genes in model organisms
* Homo sapiens (human): PSMB2
* Mus musculus (house mouse): Psmb2
* Drosophila melanogaster (fruit fly): Prosbeta4R1, Prosbeta4R2, Prosbeta4
* Caenorhabditis elegans (nematode): pbs-4
* Saccharomyces cerevisiae (budding yeast): PRE1
* Arabidopsis thaliana (thale cress): PBD1, PBD2
* Rattus norvegicus (rat): Psmb2
* Danio rerio (zebrafish): psmb2
* Schizosaccharomyces pombe (fission yeast): pre1
* Oryza sativa japonica (Japanese rice): OsJ_12208

## Cross-references
* COG: COG0638

## References
* Hirano Y et al. Large- and small-scale purification of mammalian 26S proteasomes. Methods Enzymol 399:227-40 (2005) doi:10.1016/S0076-6879(05)99015-0
* Huber EM et al. Immuno- and constitutive proteasome crystal structures reveal differences in substrate and inhibitor specificity. Cell 148:727-38 (2012) doi:10.1016/j.cell.2011.12.030
